GMP biosynthesis in Maridesulfovibrio salexigens (strain ATCC 14822 / DSM 2638 / NCIMB 8403 / VKM B-1763) (Desulfovibrio salexigens)

Class: Purine metabolism

Sub-pathway: GMP from XMP (L-Gln route)
Step 1 of 1: GMP synthase [glutamine-hydrolyzing], gene guaA (Desal_1552), UniProt C6BSD8, EC 6.3.5.2
  XMP + L-glutamine + ATP + H2O = GMP + L-glutamate + AMP + diphosphate + 2 H(+) [RHEA:11680]
  Function: Catalyzes the synthesis of GMP from XMP.
  Evidence for the pathway: by sequence model
